MNXR187783: fumitremorgin C monooxygenase

Reaction: fumitremorgin C + 2 Reduced flavin + 2 O2 = 12alpha,13alpha-dihydroxyfumitremorgin C + 2 Flavin + 2 H2O
Not balanced or not checked.
Compounds:
- fumitremorgin C (MNXM1100354; chebi:72763), C22H25N3O3, charge 0, SMILES COC1=CC=C2C(=C1)NC1=C2C[C@H]2C(=O)N3CCC[C@H]3C(=O)N2[C@H]1C=C(C)C
- Reduced flavin (MNXM728242; seedM:cpd21035), C12H11N4O2*, charge 0, SMILES [*]N1C2=CC(C)=C(C)C=C2NC2C(=O)NC(=O)N=C21
- O2 (MNXM735438; chebi:15379), O2, charge 0, SMILES O=O
- 12alpha,13alpha-dihydroxyfumitremorgin C (MNXM1100355; chebi:72764), C22H25N3O5, charge 0, SMILES COC1=CC=C2C(=C1)NC1=C2[C@H](O)[C@@]2(O)C(=O)N3CCC[C@H]3C(=O)N2[C@H]1C=C(C)C
- Flavin (MNXM729101; seedM:cpd11630), C12H9N4O2*, charge 0, SMILES [*]N1C2=CC(C)=C(C)C=C2N=C2C(=O)NC(=O)N=C21
- H2O (WATER; mnx:WATER), H2O, charge 0, SMILES [H]O[H]
EC numbers: 1.14.14.119 (fumitremorgin C monooxygenase)

The same reaction in each source database:
- ModelSEED rxn48048: 2 O2 + 2 Reduced flavin + Fumitremorgin C = 2 H2O + 2 H+ + 2 Flavin + 12alpha,13alpha-Dihydroxyfumitremorgin C
